Organism: Bos taurus
Type: enzyme
EC: 2.7.1.36
General function: Lipid transport and metabolism
Specific function: Catalyzes the phosphorylation of mevalonate to mevalonate 5-phosphate, a key step in isoprenoid and cholesterol biosynthesis.

Associated metabolites
ADP

Pathways
Isopentenyl diphosphate biosynthesis via mevalonate pathway; Isopentenyl diphosphate from (R)-mevalonate: step 1/3; Isoprenoid biosynthesis; Steroid Biosynthesis (SMP0087233)

Protein: Mevalonate kinase (gene MVK, UniProt Q5E9T8, BMDBP01173)